# DAAM1 (dishevelled associated activator of morphogenesis 1)

Organism: Homo sapiens
Source: PhosphoSitePlus regulatory sites

Modified sites with a known effect (1):
- Y652 phosphorylation: LERTFSAyQRQQDFF | domain FH2 | function: molecular association, regulation | process: carcinogenesis, induced; cell motility, induced; cytoskeletal reorganization | protein binding: DAAM1 (induced) | PMID 31406243

Protein type: Adaptor/scaffold; Motility/polarity/chemotaxis
UniProt: Q9Y4D1
